1-Hexadecanoyl-2-(9Z-octadecenoyl)-sn-glycero-3-phosphocholine
KEGG compound C13875

[Properties]
* Formula: C42H83NO8P
* Exact mass: 760.5856
* Mol weight: 761.08

[Classification]
* Lipids > GP  Glycerophospholipids > GP01 Glycerophosphocholines > GP0101 Diacylglycerophosphocholines

[Cross-references]
* PubChem: 854120
* LIPIDMAPS: LMGP01010005
* KNApSAcK: C00032109
* NIKKAJI: J2.228.063E
